Failure Analysis of TEVG’s II: Late Failure and Entering the Regeneration Pathway
Failure Analysis of TEVG’s II: Late Failure and Entering the Regeneration Pathway. Maria A. Rodriguez-Soto, et al. Cells. 2022 Mar;11(6):939. PMC8946846, F9

Endothelial cells’ regulatory activity in the vascular wall. Different stimuli induce the synthesis and release of nitric oxide (NO), which regulates the cells involved in the regeneration process of the vascular wall. Paracrine responses: 1. NO inhibits platelet activation when in contact with fibrinogen or vWF. 2. NO inhibits proliferatory pathways in SMCs and induces muscle relaxation. Autocrine response: NO induces the synthesis of the vasodilator-stimulated phosphoprotein (VASP). 1. VASP induces muscle relaxation. 2. VASP inhibits NFKβ activation in macrophages. Endothelial cells modulate thrombogenesis, muscle tone and inflammation (Created with BioRender.com, accessed on 3 February 2022).

Possible Homo sapiens genes, matched automatically to the figure's text: VASP, CAT, IRAK1, MMP13, VWF
Possible Mus musculus genes, matched automatically to the figure's text: smc, Vasp, Cat, Irak1, Mmp13, Vwf
